Reaction: 5,6,7,8-tetrahydromethanopterin (MNXM1103753) + methyl-coenzyme M (MNXM671) = 5-methyl-5,6,7,8-tetrahydromethanopterin (MNXM1103787) + coenzyme M (MNXM399)
Mass and charge balanced.
Compounds:
- 5,6,7,8-tetrahydromethanopterin (MNXM1103753; chebi:58103), C30H42N6O16P, charge -3, SMILES C[C@@H]1NC2=C(N[C@H]1[C@@H](C)NC1=CC=C(C[C@H](O)[C@H](O)[C@H](O)CO[C@H]3O[C@H](COP(=O)([O-])O[C@@H](CCC(=O)[O-])C(=O)[O-])[C@@H](O)[C@H]3O)C=C1)C(=O)NC(N)=N2
- methyl-coenzyme M (MNXM671; chebi:58286), C3H7O3S2, charge -1, SMILES CSCCS(=O)(=O)[O-]
- 5-methyl-5,6,7,8-tetrahydromethanopterin (MNXM1103787; chebi:58116), C31H44N6O16P, charge -3, SMILES C[C@@H]1NC2=C(C(=O)NC(N)=N2)N(C)[C@H]1[C@@H](C)NC1=CC=C(C[C@H](O)[C@H](O)[C@H](O)CO[C@H]2O[C@H](COP(=O)([O-])O[C@@H](CCC(=O)[O-])C(=O)[O-])[C@@H](O)[C@H]2O)C=C1
- coenzyme M (MNXM399; chebi:58319), C2H5O3S2, charge -1, SMILES O=S(=O)([O-])CCS

The same reaction in each source database:
- ModelSEED: CoM + 5-Methyl-H4MPT = H4MPT + Methyl CoM
- VMH: Coenzyme M + 5-Methyl-5,6,7,8-tetrahydromethanopterin => 5,6,7,8-tetrahydromethanopterin + Methyl Coenzyme M

Names: 5-Methyl-5,6,7,8-tetrahydromethanopterin:2-mercaptoethanesulfonate 2-methyltransferas; 2-methyltransferas; 5-Methyl-5,6,7,8-tetrahydromethanopterin:2-mercaptoethanesulfonate; 5-methyl-5,6,7,8-tetrahydromethanopterin:2-mercaptoethanesulfonate 2-methyltransferase; R04347; tetrahydromethanopterin S-methyltransferase; tetrahydromethanopterin methyltransferase; 2.1.1.86-RXN.e
EC numbers: 2.1.1.86 (Transferred entry: 7.2.1.4)
Source identifiers: ModelSEED rxn03020, ModelSEED rxn17440, VMH MH4MPTMT
MetaNetX MNXR144529
